Curated chemical-gene interactions, Comparative Toxicogenomics Database (part 3 of 3)
Organism: Mus musculus

- [the compound affects lipid metabolic process] which results in increased abundance of N-oleoylglycine, in Eye (PMID 30550613)
- [the compound affects lipid metabolic process] which results in increased abundance of N-oleoyl taurine, in Eye (PMID 30550613)
- [the compound affects lipid metabolic process] which results in increased abundance of N-stearoylethanolamine, in Eye (PMID 30550613)
- [the compound affects lipid metabolic process] which results in increased abundance of palmidrol, in Eye (PMID 30550613)
- [the compound affects lipid metabolic process] which results in increased abundance of synaptamide, in Eye (PMID 30550613)
- [the compound co-treated with Dronabinol] results in decreased locomotion involved in locomotory behavior (PMID 30610611)
- the compound inhibits the reaction [[GRIA1 protein affects response to environmental enrichment] which affects locomotion involved in locomotory behavior] (PMID 30984001)
- the compound promotes the reaction [Dronabinol inhibits the reaction [istradefylline results in increased locomotion involved in locomotory behavior]] (PMID 30610611)
- [Rimonabant co-treated with the compound] results in decreased locomotion involved in locomotory behavior (PMID 30610611)
- the compound inhibits the reaction [[IL1B protein results in increased macrophage activation] which results in decreased expression of IL4 mRNA], in Bone Marrow, Macrophages (PMID 34537380)
- the compound inhibits the reaction [[IL1B protein results in increased macrophage activation] which results in decreased expression of MRC1 mRNA], in Bone Marrow, Macrophages (PMID 34537380)
- the compound inhibits the reaction [[IL1B protein results in increased macrophage activation] which results in increased expression of IL1B mRNA], in Bone Marrow, Macrophages (PMID 34537380)
- the compound inhibits the reaction [DMD gene mutant form results in decreased maintenance of nucleus location], in Leg, Muscle Fibers, Skeletal (PMID 30074247)
- the compound inhibits the reaction [Dronabinol results in decreased memory] (PMID 30610611)
- the compound results in increased memory, in Brain (PMID 33407853)
- [Rimonabant co-treated with the compound] results in decreased memory (PMID 30610611)
- SCH 442416 inhibits the reaction [the compound inhibits the reaction [Dronabinol results in decreased memory]] (PMID 30610611)
- the compound results in decreased microglial cell proliferation, in Corpus Striatum (PMID 28807673)
- the compound affects mitotic cell cycle process, in Sertoli Cells, Cell Line (PMID 34871667)
- [the compound affects mitotic cell cycle process] which results in decreased mitotic S phase, in Sertoli Cells, Cell Line (PMID 34871667)
- [the compound affects mitotic cell cycle process] which results in increased mitotic G1 phase, in Sertoli Cells, Cell Line (PMID 34871667)
- the compound inhibits the reaction [DMD gene mutant form results in increased negative regulation of autophagy], in Leg, Muscle, Skeletal (PMID 30074247)
- the compound inhibits the reaction [DMD gene mutant form results in increased negative regulation of autophagy], in Diaphragm (PMID 30074247)
- [the compound co-treated with Sertraline] results in increased negative regulation of behavioral fear response (PMID 34262461)
- the compound analog inhibits the reaction [Bleomycin results in increased negative regulation of cell differentiation], in Skin, Telocytes (PMID 30825431)
- the compound analog inhibits the reaction [Bleomycin results in increased negative regulation of endothelial cell differentiation], in Skin, Blood Vessels, Endothelial Cells (PMID 30825431)
- the compound inhibits the reaction [[3,4-dihydroxyphenylglycol results in increased presynaptic modulation of chemical synaptic transmission] which results in increased negative regulation of excitatory postsynaptic potential], in Hippocampus, Neurons, Cells, Cultured (PMID 29669714)
- the compound inhibits the reaction [[glyceryl 2-arachidonate results in increased presynaptic modulation of chemical synaptic transmission] which results in increased negative regulation of excitatory postsynaptic potential], in Hippocampus, Neurons, Cells, Cultured (PMID 29669714)
- the compound inhibits the reaction [(3R)-((2,3-dihydro-5-methyl-3-((4-morpholinyl)methyl)pyrrolo-(1,2,3-de)-1,4-benzoxazin-6-yl)(1-naphthalenyl))methanone results in increased negative regulation of locomotion], in Body Regions (PMID 28807673)
- the compound inhibits the reaction [DMD gene mutant form results in increased negative regulation of locomotion involved in locomotory behavior] (PMID 30074247)
- the compound results in increased negative regulation of response to drug, in Body Regions (PMID 28807673)
- [the compound results in increased negative regulation of response to drug] which results in decreased susceptibility to 4-(3-3,4-p-menthadien-(1,8)-yl)olivetol, in Body Regions (PMID 28807673)
- the compound results in increased negative regulation of store-operated calcium entry, in Cerebral Cortex, Neurons, Cells, Cultured (PMID 29630867)
- the compound results in increased negative regulation of synaptic plasticity, in Hippocampus, Neurons, Cells, Cultured (PMID 29669714)
- the compound analog inhibits the reaction [Cocaine results in increased neuronal signal transduction], in Prefrontal Cortex (PMID 32209479)
- the compound analog inhibits the reaction [Cocaine results in increased neuronal signal transduction], in Hippocampus (PMID 32209479)
- [Bilirubin co-treated with the compound] inhibits the reaction [Rotenone results in increased neuron death], in Embryo, Mammalian, Mesencephalon, Dopaminergic Neurons (PMID 32033040)
- the compound inhibits the reaction [amyloid beta-protein (1-42) results in decreased neuron projection development], in Hippocampus, Neurons, Cells, Cultured, Neurites (PMID 33817834)
- [the compound co-treated with Bilirubin] inhibits the reaction [Rotenone results in decreased neuron projection extension], in Embryo, Mammalian, Mesencephalon, Dopaminergic Neurons (PMID 32033040)
- the compound inhibits the reaction [Lipopolysaccharides affects neutrophil homeostasis], in Cardiovascular System (PMID 32345916)
- the compound inhibits the reaction [[Silver Nitrate results in increased susceptibility to Capsaicin] which results in increased neutrophil migration], in Cornea (PMID 29450258)
- N-(2-(4-(2-methoxyphenyl)-1-piperazinyl)ethyl)-N-(2-pyridinyl)cyclohexanecarboxamide analog inhibits the reaction [the compound inhibits the reaction [[Silver Nitrate results in increased susceptibility to Capsaicin] which results in increased neutrophil migration]], in Cornea (PMID 29450258)
- the compound analog inhibits the reaction [Dietary Fats results in increased positive regulation of adipose tissue development], in Adipose Tissue, White (PMID 30382123)
- the compound inhibits the reaction [perfluorooctane sulfonic acid results in increased positive regulation of apoptotic process], in Kidney (PMID 36988283)
- [the compound results in increased susceptibility to Tetradecanoylphorbol Acetate] which results in increased positive regulation of CD4-positive, CD25-positive, alpha-beta regulatory T cell differentiation, in Spleen, Leukocytes (PMID 27865421)
- [[the compound results in increased susceptibility to Tetradecanoylphorbol Acetate] which results in increased positive regulation of CD4-positive, CD25-positive, alpha-beta regulatory T cell differentiation] which results in increased expression of and results in increased secretion of IL2 protein, in Spleen, Leukocytes (PMID 27865421)
- [[the compound results in increased susceptibility to Tetradecanoylphorbol Acetate] which results in increased positive regulation of CD4-positive, CD25-positive, alpha-beta regulatory T cell differentiation] which results in increased expression of FOXP3 protein, in CD4-Positive T-Lymphocytes (PMID 27865421)
- [[the compound results in increased susceptibility to Tetradecanoylphorbol Acetate] which results in increased positive regulation of CD4-positive, CD25-positive, alpha-beta regulatory T cell differentiation] which results in increased expression of IL10 protein, in Spleen, Leukocytes (PMID 27865421)
- [[the compound results in increased susceptibility to Tetradecanoylphorbol Acetate] which results in increased positive regulation of CD4-positive, CD25-positive, alpha-beta regulatory T cell differentiation] which results in increased expression of IL2RA protein, in CD4-Positive T-Lymphocytes (PMID 27865421)
- [[the compound results in increased susceptibility to Tetradecanoylphorbol Acetate] which results in increased positive regulation of CD4-positive, CD25-positive, alpha-beta regulatory T cell differentiation] which results in increased expression of TGFB1 protein, in Spleen, Leukocytes (PMID 27865421)
- the compound affects positive regulation of cell death, in Embryo, Mammalian, Cell Line, Tumor (PMID 23552853)
- the compound results in increased positive regulation of cell death, in Brain, Tumor Cells, Cultured (PMID 33864076)
- RELA promotes the reaction [the compound results in increased positive regulation of cell death], in Brain, Tumor Cells, Cultured (PMID 33864076)
- the compound analog inhibits the reaction [Dietary Fats results in increased positive regulation of cell size], in Adipocytes, White (PMID 30382123)
- the compound inhibits the reaction [[1-Methyl-4-phenyl-1,2,3,6-tetrahydropyridine co-treated with Probenecid] results in increased positive regulation of cell size], in Corpus Striatum, Microglia, Cell Body (PMID 28807673)
- the compound inhibits the reaction [myelin oligodendrocyte glycoprotein (35-55) results in increased positive regulation of cellular extravasation], in Brain, Leukocytes, Mononuclear (PMID 30123217)
- the compound inhibits the reaction [myelin oligodendrocyte glycoprotein (35-55) results in increased positive regulation of cellular extravasation], in Spinal Cord, Leukocytes, Mononuclear (PMID 30123217)
- [the compound results in increased positive regulation of leukocyte differentiation] inhibits the reaction [myelin oligodendrocyte glycoprotein (35-55) results in increased positive regulation of cellular extravasation], in Brain, Leukocytes, Mononuclear (PMID 30123217)
- [the compound results in increased positive regulation of leukocyte differentiation] inhibits the reaction [myelin oligodendrocyte glycoprotein (35-55) results in increased positive regulation of cellular extravasation], in Spinal Cord, Leukocytes, Mononuclear (PMID 30123217)
- the compound analog inhibits the reaction [Bleomycin results in increased positive regulation of collagen biosynthetic process], in Skin (PMID 30033591, 30825431)
- the compound analog inhibits the reaction [TGFB1 protein results in increased positive regulation of collagen biosynthetic process], in NIH 3T3 Cells (PMID 30033591)
- the compound analog inhibits the reaction [Bleomycin results in increased positive regulation of collagen fibril organization], in Skin, Blood Vessels (PMID 30825431)
- the compound results in increased positive regulation of cytosolic calcium ion concentration, in Myoblasts, Skeletal, Cell Line (PMID 30074247)
- iodoresiniferatoxin inhibits the reaction [the compound results in increased positive regulation of cytosolic calcium ion concentration], in Myoblasts, Skeletal, Cell Line (PMID 30074247)
- the compound analog inhibits the reaction [[Bleomycin results in increased positive regulation of ERK1 and ERK2 cascade] which results in increased expression of ACTA2 protein], in Skin (PMID 30033591)
- the compound inhibits the reaction [Cocaine results in increased positive regulation of glutamate secretion, neurotransmission], in Hippocampus, Synaptosomes (PMID 26283212)
- the compound results in decreased positive regulation of glutamate secretion, neurotransmission, in Hippocampus, Synaptosomes (PMID 26283212)
- the compound inhibits the reaction [DMD gene mutant form results in increased positive regulation of inflammatory response], in Leg, Muscle, Skeletal (PMID 30074247)
- the compound inhibits the reaction [DMD gene mutant form results in increased positive regulation of inflammatory response], in Diaphragm (PMID 30074247)
- the compound inhibits the reaction [myelin oligodendrocyte glycoprotein (35-55) results in increased positive regulation of leukocyte chemotaxis], in Brain, Myeloid-Derived Suppressor Cells (PMID 30123217)
- the compound inhibits the reaction [myelin oligodendrocyte glycoprotein (35-55) results in increased positive regulation of leukocyte chemotaxis], in Spinal Cord, Myeloid-Derived Suppressor Cells (PMID 30123217)
- the compound results in increased positive regulation of leukocyte differentiation, in Peritoneal Cavity, Myeloid-Derived Suppressor Cells (PMID 30123217)
- [the compound results in increased positive regulation of leukocyte differentiation] inhibits the reaction [myelin oligodendrocyte glycoprotein (35-55) results in increased positive regulation of T cell extravasation], in Brain, CD4-Positive T-Lymphocytes (PMID 30123217)
- [the compound results in increased positive regulation of leukocyte differentiation] inhibits the reaction [myelin oligodendrocyte glycoprotein (35-55) results in increased positive regulation of T cell extravasation], in Spinal Cord, CD4-Positive T-Lymphocytes (PMID 30123217)
- [the compound results in increased positive regulation of leukocyte differentiation] inhibits the reaction [myelin oligodendrocyte glycoprotein (35-55) results in increased positive regulation of T cell extravasation], in Brain, CD8-Positive T-Lymphocytes (PMID 30123217)
- [the compound results in increased positive regulation of leukocyte differentiation] inhibits the reaction [myelin oligodendrocyte glycoprotein (35-55) results in increased positive regulation of T cell extravasation], in Spinal Cord, CD8-Positive T-Lymphocytes (PMID 30123217)
- [the compound results in increased positive regulation of leukocyte differentiation] inhibits the reaction [[myelin oligodendrocyte glycoprotein (35-55) results in increased susceptibility to myelin oligodendrocyte glycoprotein (35-55)] which results in increased expression of and results in increased secretion of IFNG protein], in Spleen, Leukocytes (PMID 30123217)
- [the compound results in increased positive regulation of leukocyte differentiation] inhibits the reaction [[myelin oligodendrocyte glycoprotein (35-55) results in increased susceptibility to myelin oligodendrocyte glycoprotein (35-55)] which results in increased expression of and results in increased secretion of IL17A protein], in Spleen, Leukocytes (PMID 30123217)
- [the compound results in increased positive regulation of leukocyte differentiation] inhibits the reaction [[myelin oligodendrocyte glycoprotein (35-55) results in increased susceptibility to myelin oligodendrocyte glycoprotein (35-55)] which results in increased positive regulation of T cell proliferation], in Spleen, Leukocytes (PMID 30123217)
- [the compound results in increased positive regulation of leukocyte differentiation] promotes the reaction [[myelin oligodendrocyte glycoprotein (35-55) results in increased susceptibility to myelin oligodendrocyte glycoprotein (35-55)] which results in increased expression of and results in increased secretion of IL10 protein], in Spleen, Leukocytes (PMID 30123217)
- the compound inhibits the reaction [[3-(2-hydroxy-4-(1,1-dimethylheptyl)phenyl)-4-(3-hydroxypropyl)cyclohexanol co-treated with 3-(2-hydroxy-4-(1,1-dimethylheptyl)phenyl)-4-(3-hydroxypropyl)cyclohexanol deficiency] results in increased positive regulation of locomotion] (PMID 29624642)
- the compound analog inhibits the reaction [Bleomycin results in increased positive regulation of macrophage activation], in Skin, Macrophages (PMID 30033591)
- the compound analog inhibits the reaction [Bleomycin results in increased positive regulation of mast cell degranulation], in Skin, Mast Cells (PMID 30033591)
- 2-chloro-5-nitrobenzanilide inhibits the reaction [the compound inhibits the reaction [lipopolysaccharide, E. coli O26-B6 results in increased positive regulation of microglial cell activation]], in Microglia, Cells, Cultured (PMID 30217539)
- the compound inhibits the reaction [Haloperidol results in increased positive regulation of microglial cell activation], in Corpus Striatum (PMID 30217539)
- the compound inhibits the reaction [lipopolysaccharide, E. coli O26-B6 results in increased positive regulation of microglial cell activation], in Microglia, Cells, Cultured (PMID 30217539)
- the compound results in increased positive regulation of myoblast fusion, in Myoblasts, Skeletal, Cell Line (PMID 30074247)
- the compound analog inhibits the reaction [Bleomycin results in increased positive regulation of myofibroblast differentiation], in Skin (PMID 30033591)
- the compound analog inhibits the reaction [[Bleomycin results in increased positive regulation of myofibroblast differentiation] which results in increased expression of ACTA2 protein], in Skin (PMID 30033591)
- the compound analog inhibits the reaction [TGFB1 protein results in increased positive regulation of myofibroblast differentiation], in NIH 3T3 Cells (PMID 30033591)
- the compound analog inhibits the reaction [[TGFB1 protein results in increased positive regulation of myofibroblast differentiation] which results in increased expression of ACTA2 protein], in NIH 3T3 Cells (PMID 30033591)
- the compound inhibits the reaction [Ethanol results in increased positive regulation of neutrophil extravasation], in Liver, Neutrophils (PMID 28935932)
- 8-(3-chlorostyryl)caffeine inhibits the reaction [the compound analog inhibits the reaction [Lipopolysaccharides results in increased positive regulation of NF-kappaB transcription factor activity]], in RAW 264.7 Cells (PMID 30796934)
- the compound analog inhibits the reaction [Lipopolysaccharides results in increased positive regulation of NF-kappaB transcription factor activity], in RAW 264.7 Cells (PMID 30796934)
- the compound analog inhibits the reaction [Peptidoglycan results in increased positive regulation of NF-kappaB transcription factor activity], in RAW 264.7 Cells (PMID 30796934)
- the compound analog inhibits the reaction [Tetradecanoylphorbol Acetate results in increased positive regulation of NF-kappaB transcription factor activity], in RAW 264.7 Cells (PMID 30796934)
- [Lipopolysaccharides co-treated with the compound analog] results in decreased positive regulation of NF-kappaB transcription factor activity, in RAW 264.7 Cells (PMID 30796934)
- [Lipopolysaccharides co-treated with the compound] results in decreased positive regulation of NF-kappaB transcription factor activity, in RAW 264.7 Cells (PMID 30796934)
- 2-chloro-5-nitrobenzanilide inhibits the reaction [the compound inhibits the reaction [lipopolysaccharide, E. coli O26-B6 results in increased positive regulation of protein localization to nucleus]], in Microglia, Cells, Cultured (PMID 30217539)
- 2-chloro-5-nitrobenzanilide inhibits the reaction [the compound inhibits the reaction [[lipopolysaccharide, E. coli O26-B6 results in increased positive regulation of protein localization to nucleus] which affects the localization of RELA protein]], in Microglia, Cells, Cultured (PMID 30217539)
- the compound inhibits the reaction [lipopolysaccharide, E. coli O26-B6 results in increased positive regulation of protein localization to nucleus], in Microglia, Cells, Cultured (PMID 30217539)
- the compound inhibits the reaction [[lipopolysaccharide, E. coli O26-B6 results in increased positive regulation of protein localization to nucleus] which affects the localization of RELA protein], in Microglia, Cells, Cultured (PMID 30217539)
- 2-chloro-5-nitrobenzanilide inhibits the reaction [the compound inhibits the reaction [lipopolysaccharide, E. coli O26-B6 results in increased positive regulation of reactive oxygen species biosynthetic process]], in Microglia, Cells, Cultured (PMID 30217539)
- the compound inhibits the reaction [lipopolysaccharide, E. coli O26-B6 results in increased positive regulation of reactive oxygen species biosynthetic process], in Microglia, Cells, Cultured (PMID 30217539)
- the compound inhibits the reaction [perfluorooctane sulfonic acid results in increased positive regulation of reactive oxygen species biosynthetic process], in Kidney (PMID 36988283)
- the compound inhibits the reaction [[perfluorooctane sulfonic acid results in increased positive regulation of reactive oxygen species biosynthetic process] which results in increased abundance of Malondialdehyde], in Kidney (PMID 36988283)
- the compound inhibits the reaction [[Ethanol co-treated with Tetradecanoylphorbol Acetate] results in increased positive regulation of respiratory burst], in Liver, Neutrophils (PMID 28935932)
- the compound analog inhibits the reaction [TGFB1 protein results in increased positive regulation of SMAD protein signal transduction], in NIH 3T3 Cells (PMID 30033591)
- the compound analog inhibits the reaction [Bleomycin results in increased positive regulation of T cell extravasation], in Skin, T-Lymphocytes (PMID 30033591)
- the compound inhibits the reaction [myelin oligodendrocyte glycoprotein (35-55) results in increased positive regulation of T cell extravasation], in Brain, CD4-Positive T-Lymphocytes (PMID 30123217)
- the compound inhibits the reaction [myelin oligodendrocyte glycoprotein (35-55) results in increased positive regulation of T cell extravasation], in Spinal Cord, CD4-Positive T-Lymphocytes (PMID 30123217)
- the compound inhibits the reaction [myelin oligodendrocyte glycoprotein (35-55) results in increased positive regulation of T cell extravasation], in Brain, CD8-Positive T-Lymphocytes (PMID 30123217)
- the compound inhibits the reaction [myelin oligodendrocyte glycoprotein (35-55) results in increased positive regulation of T cell extravasation], in Spinal Cord, CD8-Positive T-Lymphocytes (PMID 30123217)
- the compound inhibits the reaction [Amphetamine results in decreased prepulse inhibition], in Ventral Striatum (PMID 34015384)
- the compound inhibits the reaction [Dizocilpine Maleate results in decreased prepulse inhibition], in Ventral Striatum (PMID 34015384)
- the compound inhibits the reaction [3,4-dihydroxyphenylglycol results in increased presynaptic modulation of chemical synaptic transmission], in Hippocampus, Neurons, Cells, Cultured (PMID 29669714)
- the compound inhibits the reaction [glyceryl 2-arachidonate results in increased presynaptic modulation of chemical synaptic transmission], in Hippocampus, Neurons, Cells, Cultured (PMID 29669714)
- the compound inhibits the reaction [DMD gene mutant form results in decreased protein lipidation involved in autophagosome assembly], in Leg, Muscle, Skeletal (PMID 30074247)
- the compound results in increased release of sequestered calcium ion into cytosol by endoplasmic reticulum, in Cerebral Cortex, Neurons, Cells, Cultured (PMID 29630867)
- the compound inhibits the reaction [perfluorooctane sulfonic acid affects renal tubule morphogenesis], in Kidney (PMID 36988283)
- the compound affects response to immobilization stress, in Paraventricular Hypothalamic Nucleus (PMID 30324842)
- the compound affects response to immobilization stress, in Hippocampus (PMID 30324842)
- the compound affects response to immobilization stress, in Arcuate Nucleus of Hypothalamus (PMID 30324842)
- the compound affects response to immobilization stress, in Amygdala (PMID 30324842)
- [the compound affects response to immobilization stress] which affects the expression of CRH mRNA, in Paraventricular Hypothalamic Nucleus (PMID 30324842)
- [the compound affects response to immobilization stress] which affects the expression of HTR1A mRNA, in Amygdala (PMID 30324842)
- [the compound affects response to immobilization stress] which results in decreased expression of HTR1A mRNA, in Hippocampus (PMID 30324842)
- [the compound affects response to immobilization stress] which results in decreased expression of POMC mRNA, in Arcuate Nucleus of Hypothalamus (PMID 30324842)
- [the compound affects response to immobilization stress] which results in increased expression of NR3C1 mRNA, in Hippocampus (PMID 30324842)
- the compound analog results in increased response to insulin, in Blood (PMID 30382123)
- the compound affects response to toxic substance, in Embryo, Mammalian, Cell Line, Tumor (PMID 23552853)
- [2-chloro-5-nitrobenzanilide results in decreased response to xenobiotic stimulus] which results in decreased susceptibility to the compound, in Stomatognathic System (PMID 30217539)
- [the compound co-treated with Dronabinol] affects the reaction [Ethanol affects sensitization] (PMID 29084627)
- the compound results in decreased Sertoli cell development, in Sertoli Cells (PMID 29766538)
- the compound analog inhibits the reaction [Bleomycin results in increased skin morphogenesis], in Dermis (PMID 30033591)
- iodopravadoline inhibits the reaction [the compound analog inhibits the reaction [Bleomycin results in increased skin morphogenesis]], in Dermis (PMID 30033591)
- the compound promotes the reaction [Pentobarbital results in increased sleep] (PMID 30636988)
- the compound affects spermatogenesis, in Testis (PMID 34774840)
- the compound results in decreased spermatogenesis, in Epididymis, Spermatozoa, Sperm Head (PMID 29766538)
- the compound affects sperm motility, in Spermatozoa (PMID 34774840)
- the compound results in decreased superoxide dismutase activity, in Spermatozoa (PMID 34774840)
- the compound affects taurine metabolic process, in Eye (PMID 30550613)
- [the compound affects taurine metabolic process] which results in increased abundance of arachidonoyltaurine, in Eye (PMID 30550613)
- [the compound affects taurine metabolic process] which results in increased abundance of N-oleoyl taurine, in Eye (PMID 30550613)
- the compound inhibits the reaction [(3R)-((2,3-dihydro-5-methyl-3-((4-morpholinyl)methyl)pyrrolo-(1,2,3-de)-1,4-benzoxazin-6-yl)(1-naphthalenyl))methanone results in decreased temperature homeostasis], in Body Regions (PMID 28807673)
- the compound analog inhibits the reaction [Bleomycin results in decreased tissue homeostasis], in Subcutaneous Fat (PMID 30825431)
- the compound analog inhibits the reaction [Dietary Fats results in decreased triglyceride homeostasis], in Plasma (PMID 30382123)
- the compound analog inhibits the reaction [[Dietary Fats results in decreased triglyceride homeostasis] which results in increased abundance of Triglycerides], in Plasma (PMID 30382123)
- the compound inhibits the reaction [Ethanol results in decreased triglyceride homeostasis], in Liver (PMID 28935932)
- the compound inhibits the reaction [[Ethanol results in decreased triglyceride homeostasis] which results in increased abundance of Triglycerides], in Liver (PMID 28935932)

Compound: Cannabidiol (MeSH D002185)
